Organism: Arabidopsis thaliana
Source: AraCyc 15.0

Steps:
1. a (2R,3S,4S)-leucoanthocyanidin + 2-oxoglutarate + oxygen + H+ => an anthocyanidin with a 3-hydroxy group + succinate + CO2 + 2 H2O (EC 1.14.11.19)
   enzyme: AT4G16330.2, encoded by AT4G16330.2
   enzyme: (2R,3S,4S)-leucoanthocyanidin dioxygenase, encoded by AT4G22870.2
   enzyme: AT5G05600.1, encoded by AT5G05600.1
   enzyme: AT3G11180.2, encoded by AT3G11180.2
   enzyme: (2R,3S,4S)-leucoanthocyanidin dioxygenase, encoded by AT4G22880.1; cofactors: Fe2+; evidence: experimental, PMID 11223521
   enzyme: AT2G38240.1, encoded by AT2G38240.1
2. UDP-α-D-glucose + an anthocyanidin with a 3-hydroxy group => an anthocyanidin-3-O-β-D-glucoside + UDP + H+ (EC 2.4.1.115)
   enzyme: anthocyanidin 3-O-glucosyltransferase, encoded by AT2G18570.1, AT5G17040.1, UGT78D3 (AT5G17030.1), AT2G18560.1, AT4G36770.1; evidence: computational
   enzyme: anthocyanidin 3-O-glucosyltransferase, encoded by UGT78D2 (AT5G17050.1); evidence: computational, experimental, PMID 11641410
   enzyme: anthocyanidin 3-O-glucosyltransferase, encoded by UGT78D2 (AT5G17050.1); evidence: experimental, PMID 15807784, 17277900

Genes (12): AT4G16330, AT4G22870, AT5G05600, AT3G11180, LDOX, AT2G38240, AT2G18570, AT5G17040, UGT78D3, AT2G18560, UGT78D2, AT4G36770

This is the pathway anthocyanin biosynthesis

Identifier: PWY-5125
Synonyms: cyanidin 3-O-glucoside biosynthesis
Pathway class: Anthocyanin Biosynthesis
Linked pathways: leucopelargonidin and leucocyanidin biosynthesis; (2R,3S,4S)-leucopelargonidin -> leucopelargonidin and leucocyanidin biosynthesis; (2R,3S,4S)-leucocyanidin -> leucopelargonidin and leucocyanidin biosynthesis
Evidence: experimental
References: PMID 11130659, 14561507, 16084717, 15282635, 12828368, 11960739, 11820759, 14552794, 16106293, 11796114, 16494872, 10074715, 11316805, 12240335, 15647808, 15807784, 8819318, 11743081, 3970546, 16464150, 15882656, 12586894, 10938372, 14675436, 11117881, 12789508, 15860424

Summary:
General background: Anthocyanins are water-soluble, secondary plant products that constitute a major subgroup (about 15 to 20%) of flavonoids. Almost all vascular plants possess basic anthocyanins such as pelargonidin-3-O-glucoside and cyaniding-3-O-glucoside (this pathway) responsible for the red to magenta coloration of flowers and fruits and delphinidin-3-O-glucoside introducing blue tones to the floral organs of plants [PMID 11130659].

Anthocyanins play important roles as pigments of flowers and fruits in numerous plants across the plant kingdom to attract insects for pollination and act as protectants against UV-B irradiation [PMID 14561507]. They also exhibit anti-oxidant activities and therefore may serve as potential anticancer [PMID 16084717] and anti-arteriosclerosis compounds in human health [PMID 15282635] [PMID 12828368] [PMID 11960739]. Anthocyanines constitute biological active metabolites that also modulate inter-species relationships being intimately connected with the co-existence of plants with, e.g. insects, mammals, and birds [PMID 11820759].

About the pathway: Enzymes: The crucial step in this pathway is the oxidation of leucoanthocyanidins to generate respective cyanidins. Despite of intensive research over the last years (e.g. [PMID 14552794] [PMID 16106293]) this enzymatic step is still not completely understood and requires further study. Anthocyanidin synthase (ANS), a 2-oxoglutarate iron-dependent oxygenase, catalyzes the penultimate step in the biosynthesis of the anthocyanin class of flavonoids [PMID 11796114]. Anthocyanidin synthase catalyzes the in vitro conversion of leucoanthocyanidins to dihydroflavonol and flavonol intermediates (cis- and trans-isoforms) and to a minor degree anthocyanidins. In addition, (+)-catechin was found to be accepted by the ANS forming a 4,4-dimer of the oxidized (+)-catechin [PMID 16494872]. 

The formation of colored anthocyanidins such as pelargonidin and cyanidin from colorless leucoanthocyanidins (leucopelargonidin, leucocyanidin) was detected by the ANS-catalyzed reaction in the presence of ferrous ion, 2-oxoglutarate and ascorbate, being followed by acidification with HCI [PMID 10074715]. It has been shown that recombinant ANSs from several model plant species, snapdragon, petunia, torenia, and maize, catalyze the formation of anthocyanidins in vitro through a 2-oxoglutarate-dependent oxidation of corresponding leucoanthocyanidins [PMID 11316805]. Assuming that the site of initial oxidation is the same for anthocyanidin and dihydroflavonol formation, evidence is presented for initial oxidation at the C-3 position of the flavonoid C-ring and for two bifurcating steps during catalysis by anthocyanidin synthase [PMID 12240335].

It is assumed that the anthocyanidin synthase proceeds via stereospecific hydroxylation at the C-3 atom of the leucocyanidins which furthermore spontaneously dehydrate and finally form stable isomers, i.e. anthocyanidin pseudobase (3-flaven-2,3-diol). 

The other enzyme of the pathway, UDPG: flavonoid 3-O-glucosyltransferase (3-UGT) is considered as a final enzyme necessary for producing the earliest stable anthocyanin molecules in plant cells. Glucosylation is one of the most prominent modifications of compounds involved in plant secondary metabolism and often represents final steps within a pathway [PMID 15647808]. Flavonoid 3-O-glucosyltransferases catalyzing red to magenta colored anthocyanins have been identified in many plant genera such as Arabidopsis [PMID 15807784] and Gentiana [PMID 8819318].

Regulation: The flavonoid biosynthetic pathway belongs to one of the most intensely studied areas of plant secondary metabolism [PMID 11743081] and provides probably the best-investigated regulatory system in plants [PMID 15860424]. It has long been suggested that enzymes involved in the phenylpropanoid and flavonoid pathweay form multienzyme complexes that channel substrates towards required metabolic routes and entail a complex regulation [PMID 3970546].

Anthocyanin and proanthocyanin biosynthesis is basically regulated by transcription factors with MYB or helix-loop-helix (HLH) domains and a WD40 protein. Those proteins are able to mutually interact in response to the demand of the plant resulting in the activation of corresponding structural pigmentation genes [PMID 16464150] [PMID 15882656] [PMID 12586894]. Little is known so far what regulates the regulators, but light and plant hormones have been established to be central to the expression of anthocyanin biosynthetic genes [PMID 16464150].

Transport: Anthocyanins are known to be accumulated in vacuoles where the acidic environment finally causes the alteration from colorless to colored pigments. A growing body of evidence specifies that flavonoid synthesis takes place in the cytoplasm indicating that a transport step is involved in the overall biosynthesis scheme [PMID 16464150].

Genes encoding glutathione S-transferases (GST's) linked to the sequestration of anthocyanins into the tonoplast have been found in Petunia (AN9) [PMID 10938372], carnation [PMID 12789508] and Arabidopsis (TT19) [PMID 14675436]. Besides transporters that bind to certain anthocyanins and carry them to the vacuole special intravacuolar bodies, i.e. anthocyanic vacuolar inclusions (AVIs) have been found to be involved in the transport and/or accumulation of anthocyanins. They appear to serve as anthocyanin traps concentrating the pigments (preferentially anthocyanidin 3,5-diglycosides) to a proteinaceous matrix [PMID 11117881].
